Myoclonic epilepsy of Lafora
KEGG disease H01994
Also called: Lafora disease
Category: Nervous system disease

Myoclonic epilepsy of Lafora (MELF), also known as Lafora disease, is an autosomal recessive and fatal form of progressive myoclonus epilepsy. MELF is characterised by epilepsy, myoclonus, progressive neurological deterioration, and the presence of glycogen-like intracellular inclusion bodies (Lafora bodies). Mutations in two genes, EPM2A and NHLRC1, have been shown to cause this disease. The EPM2A gene product laforin is a protein phosphatase while the NHLRC1 gene product malin is an E3 ubiquitin ligase that ubiquitinates and promotes the degradation of laforin.

[Genes]
(MELF1) EPM2A (EPM2A glucan phosphatase, laforin)
(MELF2) NHLRC1 (NHL repeat containing E3 ubiquitin protein ligase 1)

[Parent group]
Progressive myoclonic epilepsy

[Classification]
Human diseases in ICD-11 classification > 08 Diseases of the nervous system > Epilepsy or seizures > 8A61  Genetic or presumed genetic syndromes primarily expressed as epilepsy

[Cross-references]
ICD-11: 8A61.41
MeSH: D020192
OMIM: 254780 620681

[References]
Singh S and Ganesh S. Lafora progressive myoclonus epilepsy: a meta-analysis of reported mutations in the first decade following the discovery of the EPM2A and NHLRC1 genes. Hum Mutat 30:715-23 (2009) doi:10.1002/humu.20954
Ganesh S et al. Recent advances in the molecular basis of Lafora's progressive myoclonus epilepsy. J Hum Genet 51:1-8 (2006) PMID:16311711 [MELF2]
Minassian BA et al. Mutations in a gene encoding a novel protein tyrosine phosphatase cause progressive myoclonus epilepsy. Nat Genet 20:171-4 (1998) PMID:9771710 [MELF1]
Singh S et al. Novel NHLRC1 mutations and genotype-phenotype correlations in patients with Lafora's progressive myoclonic epilepsy. J Med Genet 43:e48 (2006) PMID:16950819 [MELF2]
